Caption: miRNAs biogenesis pathway. Canonical biogenesis pathway begins in the nucleus, where miRNA genes are transcribed as an extended hairpin shape called primary miRNA (pri-miRNA) by the RNA polymerase II. Later, a microprocessor complex composed by Drosha, DiGeorge syndrome critical region eight genes (DGCR8), and associated proteins cleaves both strands of the loop, yielding a shorter stem-loop structure of 60 to 70 nucleotides called precursor miRNA (pre-miRNA). Following that, the pre-miRNA is exported to the cytoplasm by Exportin-5, where it is processed by the RNase III endonuclease Dicer and the RNA-binding protein TRBP, which trim the loop to form a miRNA/miRNA* duplex. The duplex is then inserted into the RNA-Induced Silencing complex (RISC) under the guidance of an argonaute (AGO) protein, where helicase separates the strands, and one of them constitutes the mature miRNA. Finally, the RISC–mRNA complex recognizes specific mRNA by sequence complementarity, resulting in mRNA degradation or translational inhibition.
Paper: A Brief Review on the Regulatory Roles of MicroRNAs in Cystic Diseases and Their Use as Potential Biomarkers. Luis M. Ruiz-Manriquez, et al. Genes (Basel). 2022 Feb;13(2):191. PMC8872411, F1
Pathway figure: Brief Review on the Regulatory Roles of MicroRNAs in Cystic Diseases and Their Use as Potential Biomarkers
